ethyl salicylate
organism not stated, Comparative Toxicogenomics Database, MeSH C041835

Interactions in context:
- TYR protein results in increased oxidation of ethyl salicylate (PMID 19944085)
